dsl-1
Organism: Caenorhabditis elegans
Protein name: Delta-like protein dsl-1

Receptors in cell-cell communication lists:
- glp-1 (Protein glp-1): listed by Armingol 2022; Notch signaling; membrane-bound; DLL to Notch; literature supported
- lin-12 (Protein lin-12): listed by Armingol 2022; Notch signaling; membrane-bound; Notch to Notch; literature supported